HSP60-HSP10
Signalling relations curated in SPIKE. Organism: Homo sapiens.
iNVOLVED IN MAINTENANCE OF MITOCHONDRIAL PROTEINS

- Complex with members: HSPE1, HSPD1